Nilotinib (USAN/INN)
KEGG drug D08953

[Properties]
- Formula: C28H22F3N7O
- Exact mass: 529.1838
- Mol weight: 529.51

[Efficacy]
- Antineoplastic, Tyrosine kinase inhibitor

[Targets]
- BCR-ABL [HSA_VAR:25v1]
- PDGFR
- KIT (CD117)

[Pathways of the targets]
- MAPK signaling pathway (hsa04010)
- ErbB signaling pathway (hsa04012)
- Pathways in cancer (hsa05200)
- Chronic myeloid leukemia (hsa05220)

[Metabolism]
- Enzyme: CYP3A4; CYP2C8
- Transporter: ABCB1

[Class]
- Antineoplastic
- DG01918  Tyrosine kinase inhibitor
- DG03161  BCR-ABL inhibitor
- Metabolizing enzyme substrate
- DG02918  CYP2C8 substrate
- DG01633  CYP3A/CYP3A4 substrate
- DG02913  CYP3A4 substrate
- Transporter substrate
- DG01665  ABCB1 substrate

[Classification]
- Anatomical Therapeutic Chemical (ATC) classification > L ANTINEOPLASTIC AND IMMUNOMODULATING AGENTS > L01 ANTINEOPLASTIC AGENTS > L01E PROTEIN KINASE INHIBITORS > L01EA BCR-ABL tyrosine kinase inhibitors > L01EA03 Nilotinib
- Drug groups > Antineoplastic > DG01918  Tyrosine kinase inhibitor > DG03161  BCR-ABL inhibitor > DG00716  Nilotinib
- Drug groups > Metabolizing enzyme substrate > DG02918  CYP2C8 substrate > DG00716  Nilotinib
- Drug groups > Metabolizing enzyme substrate > DG01633  CYP3A/CYP3A4 substrate > DG02913  CYP3A4 substrate > DG00716  Nilotinib
- Drug groups > Transporter substrate > DG01665  ABCB1 substrate > DG00716  Nilotinib
- Target-based classification of drugs > Protein kinases > Receptor tyrosine kinases (RTK) > PDGFR family > PDGFR
- Target-based classification of drugs > Protein kinases > Receptor tyrosine kinases (RTK) > PDGFR family > KIT (CD117)
- Target-based classification of drugs > Protein kinases > Non-receptor tyrosine kinases > ABL family > BCR-ABL [HSA_VAR:25v1]
- Drug metabolizing enzymes and transporters [br08309.html] > Drug metabolizing enzymes
- Drug metabolizing enzymes and transporters [br08309.html] > Drug transporters

[Comment]
- ATC code: L01EA03
- Chemical structure group: DG00716
- Product (DG00716): D08953<US> D06413<JP/US> D12444<JP> D13008<US>

[Cross-references]
- CAS: 641571-10-0
- PubChem: 96025636
- PDB-CCD: NIL[PDBj]
- LigandBox: D08953
